NsrR regulon
Magnetospirillum magnetotacticum MS-1, RegPrecise 3

Biological process: Nitrosative stress response
Effector: Nitric oxide
Regulator family: Rrf2
Regulator locus tag: Magn03002343
Regulog: NsrR - Rhodospirillales
Regulator type: Transcription factor
Regulation mode: repressor
Size: 2 genes in 2 operons
Method: comparative genomics reconstruction; positions are relative to the first gene's start codon

Regulated operons:
Operon hmp
  Sites: GGTATATTTTAATTGCATC at -72 (score 4.8); GGTTCATATCGAATGAACC at -32 (score 4)
  hmp (Magn03002344): Flavohemoprotein (Hemoglobin-like protein) (Flavohemoglobin) (Nitric oxide dioxygenase) (EC 1.14.12.17)
Operon nsrR
  Sites: GGTTCATTCGATATGAACC at -81 (score 4); GATGCAATTAAAATATACC at -41 (score 4.8)
  nsrR (Magn03002343): Nitrite-sensitive transcriptional repressor NsrR
